Possible Homo sapiens genes, matched automatically to the figure's text: SNHG14, TINCR, AGAP2-AS1, MYD88, HNRNPA2B1

Caption: Regulatory function of lncRNAs in BC resistance to anti-HER2 targeted therapy. Under trastuzumab exposure, TINCR is upregulated by H3K27 acetylation and induces trastuzumab resistance through sponging miR-125b and releasing HER2 in BC cells. Moreover, AFAP1-AS1 can be upregulated through H3K27 acetylation at its promoter region and guides AUF1 to bind to HER2 mRNA, leading to enhanced translation of HER2. AGAP2-AS1 increases H3K27 acetylation at the promoter region of MyD88, resulting in the activation of NF-κB signaling pathway and therapeutic resistance to trastuzumab. Moreover, another lncRNA, known as SNHG14, could inhibit trastuzumab-induced apoptosis through upregulating Bcl2. Intriguingly, several lncRNAs have been reported to confer trastuzumab resistance in surrounding cells through being engulfed in exosomes and incorporated by neighbor cells.
Paper: Managing therapeutic resistance in breast cancer: from the lncRNAs perspective. Liyuan Peng, et al. Theranostics. 2020;10(23):10360-10377. PMC7482807, F3
Pathway figure: Regulatory function of lncRNAs in BC resistance to anti-HER2 targeted therapy
